Causal activity model. Organism: Homo sapiens.

1. protein-lysine-acetyltransferase activity, enabled by KAT5 [direct assay: PMID 26291311]
   input: SOX4 [PMID 26291311]
   part of: positive regulation of myoblast differentiation [PMID 26291311]
   directly negatively regulates (-) step 2 (SOX4 protein binding) [direct assay: PMID 26291311]
   directly positively regulates (+) step 3 (SOX4 DNA-binding transcription factor activity) [direct assay: PMID 26291311]
2. protein binding, enabled by SOX4 [direct assay: PMID 26291311]
   input: HDAC1 [PMID 26291311]
   part of: negative regulation of transcription by RNA polymerase II (part of negative regulation of myoblast differentiation) [PMID 26291311]
3. DNA-binding transcription factor activity, enabled by SOX4 [direct assay: PMID 26291311]
   part of: positive regulation of transcription by RNA polymerase II (part of positive regulation of myoblast differentiation) [PMID 26291311]

Gene products: HDAC1, KAT5, SOX4

Model: KAT5 regulation of myoblast differentiation (Human)